Relations of Homo sapiens S1PR4 in Comparative Toxicogenomics Database, through Pathway Commons

S1PR4 is affected by Arsenic [PMID 18414638]; Delta(9)-tetrahydrocannabinol [PMID 32103029]; Vanadium [PMID 19000753]; aflatoxin B1 [PMID 21641981, 22100608]; benzo[a]pyrene [PMID 21871943, 22316170]; cisplatin [PMID 27392435]; paracetamol [PMID 17585979, 26690555]; valproic acid [PMID 29154799].